# YgjD-YeaZ-YjeE complex
Organism: Escherichia coli K-12
Complex Portal accession: CPX-1094
Also called: KEOPS; N(6)-L-threonylcarbamoyladenine synthase complex
Assembly: Heterotrimer

Catalyses the transfer of the threonylcarbamoyl-moiety of threonylcarbamoyladenylate onto A37 of substrate tRNA in the cytoplasm, or more probably in E.coli, the formation of 'cyclic t6A' (ct6A), which is a cyclized active ester with an oxazolone ring. The N6-threonylcarbamoyladenosine (t6A) modification is present at position 37 of tRNAs that recognize ANN-codons, with N being any nucleotide, enhancing the codon-anti-codon interaction and is required for recognition of the AUG start codon. The modification is thus important for maintaining translational fidelity. A stable YgjD-YeaZ heterodimer first forms, which has an atypical ADP-binding site at the YgjD-YeaZ interface that may also be the binding site for YjeE as the ternary complex only forms in the presence of ATP. An additional YrdC protein is necessary for T6a activity.

Properties: YjeE and YgjD form a crater large enough to accommodate the substrate tRNA. The catalytic metal site of YgjD is at the bottom of this crater.

Gene Ontology: tRNA threonylcarbamoyladenosine modification (GO:0002949); N(6)-L-threonylcarbamoyladenine synthase (GO:0061711); ATPase activity (GO:0016887); maintenance of translational fidelity (GO:1990145); EKC/KEOPS complex (GO:0000408)

Components:
ATP (CHEBI:15422)
iron(2+) (CHEBI:29033), 1 copy
tsaD (tRNA N6-adenosine threonylcarbamoyltransferase, UniProt P05852), 1 copy
tsaE (tRNA threonylcarbamoyladenosine biosynthesis protein TsaE, UniProt P0AF67), 1 copy
tsaB (tRNA threonylcarbamoyladenosine biosynthesis protein TsaB, UniProt P76256), 1 copy

EC: 2.3.1.234
PDB structures: 4wq4, 4ydu, 4wq5
Evidence: biological system reconstruction evidence based on inference from background scientific knowledge used in manual assertion (ECO:0005547)
References: PMID 23242255, PMID 25578970